Reaction: (25R)-5beta-cholestane-3alpha,7alpha,26-triol (MNXM1103845) [side 1] = (25R)-5beta-cholestane-3alpha,7alpha,26-triol (MNXM1103845) [side 2]
Mass and charge balanced. Transport between compartments.
Compounds:
- (25R)-5beta-cholestane-3alpha,7alpha,26-triol (MNXM1103845; metacycM:CPD-10586), C27H48O3, charge 0, SMILES C[C@@H](CO)CCC[C@@H](C)[C@H]1CC[C@H]2[C@@H]3[C@H](O)C[C@@H]4C[C@H](O)CC[C@]4(C)[C@H]3CC[C@]12C

The same reaction in each source database:
- BiGG: 3alpha,7alpha,26-Trihydroxy-5beta-cholestane [model boundary] = 3alpha,7alpha,26-Trihydroxy-5beta-cholestane [extracellular]
- BiGG: 3alpha,7alpha,26-Trihydroxy-5beta-cholestane [model boundary] = 3alpha,7alpha,26-Trihydroxy-5beta-cholestane [cytosol]
- BiGG: 3alpha,7alpha,26-Trihydroxy-5beta-cholestane [cytosol] = 3alpha,7alpha,26-Trihydroxy-5beta-cholestane [mitochondrion]
- VMH: 5beta-cholestane-3alpha,7alpha,26-triol [mitochondrion] => 5beta-cholestane-3alpha,7alpha,26-triol [cytosol]

Names: Exchange of 5Beta-Cholestane-3Alpha, 7Alpha, 26-Triol; Sink for 5Beta-Cholestane-3Alpha, 7Alpha, 26-Triol; Postulated transport reaction

Source identifiers: BiGG EX_xol7ah3_e, BiGG SK_xol7ah3_c, BiGG r1020, VMH r1020
MetaNetX MNXR105426
